Pathway figure: A-to-I RNA editing of SARS-CoV-2: potential consequences on the host-virus interactions
Paper: The role of A-to-I RNA editing in infections by RNA viruses: Possible implications for SARS-CoV-2 infection. Nikolaos I. Vlachogiannis, et al. Clin Immunol. 2021 Feb 25 ;226:108699-108699. PMC7904470, F1

Caption: A-to-I RNA editing of SARS-CoV-2: potential consequences on the host-virus interactions. Left panel. Double-stranded RNA of SARS-CoV-2 formed during replication can be recognized by cytosolic innate immune receptors MDA-5 and RIG-I leading to the activation of type I interferon (IFN) pathway, as well as hyper-activation of PKR, which ultimately leads to translational shutdown. Middle panel. Extensive A-to-I editing of the double-stranded RNA structure by ADAR enzymes could potentially prevent its recognition by innate immune receptors. Moreover, increased ADAR1 can directly interact with PKR preventing its hyper-activation. On the other hand, extensively edited dsRNA can be selectively degraded by endonucleases underlining the complex balance between pro- and anti-viral editing effects. Right panel. Site-specific RNA editing can have either pro-viral or anti-viral effects. A-to-I (G) substitutions in the SARS-CoV-2 spike protein can alter binding to ACE2 through various mechanisms including binding affinity, spike conformation or loading of the spike into virions, subsequently affecting viral infectivity. One such example is the D614G substitution (A-to-G point mutation; unknown origin) which has increased viral infectivity by ~10-fold. On the other hand, a non-sense mutation in one of the viral transcripts could prohibit viral protein synthesis and propagation. Certain items on this figure have been adapted from Servier Medical Art by Servier (https://smart.servier.com – licensed under Creative Commons Attribution 3.0 Unported License).
